iACB23LX: Novel high-quality model of A. baumannii ATCC 17978 (BioModels MODEL2309120001): Reactions with no subsystem (part 1 of 9)
Organism: Acinetobacter baumannii ATCC 17978
1331 reactions and 608 genes.

1. 2 5 diketo D gluconate transport via diffusion  extracellular to periplasm
   2,5-diketo-D-gluconate [extracellular space] <=> 2,5-diketo-D-gluconate [periplasm]

2. 2 5 diketo D gluconate transport via proton symport  reversible  periplasm
   2,5-diketo-D-gluconate [periplasm] + H+ [periplasm] => 2,5-diketo-D-gluconate [cytosol] + H+ [cytosol]

3. 2,5-diketo-D-gluconate reductase
   2,5-diketo-D-gluconate + H+ + NADPH => 2-Dehydro-L-gulonate + NADP+  (cytosol)
   Genes: YP_001086430.1

4. 2-Dehydro-L-gulonate reductase to gluconate (NADH)
   2-Dehydro-L-gulonate + H+ + NADH => D-Gluconate + NAD+  (cytosol)
   Genes: YP_001085273.1

5. 2-Dehydro-L-gulonate reductase to gluconate (NADPH)
   2-Dehydro-L-gulonate + H+ + NADPH => D-Gluconate + NADP+  (cytosol)
   Genes: YP_001085273.1

6. 2-dehydro-L-gulonate reductase (NADH)
   2-Dehydro-L-gulonate + H+ + NADH => L-Idonate + NAD+  (cytosol)
   Genes: YP_001085273.1

7. L-idonate 5-dehydrogenase, EC 1.1.1.264, 1.1.1.366
   5-Dehydro-D-gluconate + H+ + NADH <=> L-Idonate + NAD+  (cytosol)

8. 2-dehydro-L-gulonate reductase (NADPH)
   2-Dehydro-L-gulonate + H+ + NADPH => L-Idonate + NADP+  (cytosol)
   Genes: YP_001085273.1

9. 2,5-diketo-D-gluconate reductase (NADH)
   2,5-diketo-D-gluconate + H+ + NADH => 5-Dehydro-D-gluconate + NAD+  (cytosol)
   Genes: YP_001085273.1

10. 5-Dehydro-D-gluconate transport (transport mechanism unknown - evidence from biolog data)
   5-Dehydro-D-gluconate [extracellular space] <=> 5-Dehydro-D-gluconate [cytosol]

11. 2,5-diketo-D-gluconate reductase (NADPH), EC 1.1.1.215
   2,5-diketo-D-gluconate + H+ + NADPH => 5-Dehydro-D-gluconate + NADP+  (cytosol)
   Genes: YP_001085273.1

12. 2 5 diketo D gluconate reductase
   2,5-diketo-D-gluconate + H+ + NADPH => 2-Dehydro-D-gluconate + NADP+  (cytosol)
   Genes: YP_001086430.1

13. 2-dehydro-D-gluconate reductase (NADH)
   2-Dehydro-D-gluconate + H+ + NADH => D-Gluconate + NAD+  (cytosol)
   Genes: YP_001085273.1

14. Ketogluconate transport via diffusion  extracellular to periplasm
   2-Dehydro-D-gluconate [extracellular space] <=> 2-Dehydro-D-gluconate [periplasm]

15. 2 ketogluconate transporter
   2-Dehydro-D-gluconate [periplasm] + H+ [periplasm] => 2-Dehydro-D-gluconate [cytosol] + H+ [cytosol]

16. 2-Methyl-4-amino-5-hydroxymethylpyrimidine diphosphatase
   2-Methyl-4-amino-5-hydroxymethylpyrimidine diphosphate + H2O => 4-Amino-2-methyl-5-phosphomethylpyrimidine + 2 H+ + Phosphate  (cytosol)
   Genes: YP_001085457.1

17. 2 Phosphoglycolate transport inout via proton symport
   2-Phosphoglycolate [extracellular space] + H+ [extracellular space] <=> 2-Phosphoglycolate [cytosol] + H+ [cytosol]

18. 3 Hydroxyacyl ACPCoA Transacylase
   (R)-3-Hydroxytetradecanoyl-[acyl-carrier protein] + CoA <=> Acyl carrier protein + (R)-3-hydroxytetradecanoyl-coa  (cytosol)

19. Acyl-[acyl-carrier-protein] synthetase (n-C14:0), EC 6.2.1.20
   Acyl carrier protein + ATP + Tetradecanoate (n-C14:0) => AMP + Myristoyl-ACP (n-C14:0ACP) + Diphosphate  (cytosol)
   Genes: YP_001083859.1

20. Acyl-(acyl carrier protein):phosphate acyltransferase (C14:0)
   2 H+ + Myristoyl-ACP (n-C14:0ACP) + Phosphate => Acyl carrier protein + Tetradecanoyl-phosphate (n-C14:0)  (cytosol)
   Genes: YP_001083859.1

21. Acyl-[acyl-carrier-protein] synthetase  (n-C16:0), EC 6.2.1.20
   Acyl carrier protein + ATP + Hexadecanoate (n-C16:0) => AMP + Palmitoyl-ACP (n-C16:0ACP) + Diphosphate  (cytosol)
   Genes: YP_001083859.1

22. 2 acyl acyl carrier protein glycerophospho glycerol acyltransferase  n C160
   2-Acyl-sn-glycero-3-phosphoglycerol (n-C16:0) + Palmitoyl-ACP (n-C16:0ACP) => Acyl carrier protein + Phosphatidylglycerol (dihexadecanoyl, n-C16:0)  (cytosol)
   Genes: YP_001085162.1

23. Acyl-[acyl-carrier-protein] synthetase  (n-C18:1)
   Acyl carrier protein + ATP + Octadecenoate (n-C18:1) => AMP + Cis-octadec-11-enoyl-[acyl-carrier protein] (n-C18:1) + Diphosphate  (cytosol)
   Genes: YP_001083859.1

24. 2 acyl acyl carrier protein glycerophospho glycerol acyltransferase  n C160
   2-Acyl-sn-glycero-3-phosphoglycerol (n-C18:1) + Cis-octadec-11-enoyl-[acyl-carrier protein] (n-C18:1) => Acyl carrier protein + Phosphatidylglycerol (dioctadec-11-enoyl, n-C18:1)  (cytosol)
   Genes: YP_001085162.1

25. PHDCATA
   Acyl carrier protein + Phenol palmitic coenzyme A <=> CoA + Phenol palmitic acid ACP + H+  (cytosol)

26. PREPTHS2
   14 H+ + 2 Malonyl CoA + 2 (S)-Methylmalonyl-CoA + 10 NADPH + Phenol palmitic acid ACP => 2 CO2 + 4 CoA + 5 H2O + 10 NADP+ + Phenolic phthiocerol precursor bound ACP  (cytosol)
   Genes: YP_001083203.1

27. PREPPACPH
   H2O + Phenolic phthiocerol precursor bound ACP => Acyl carrier protein + H+ + Phenolic phthiocerol precursor  (cytosol)

28. PHTHDLS2
   H+ + Phenolic phthiocerol precursor => CO2 + Phenolic phthiodiolone  (cytosol)

29. PHTHS2
   S-Adenosyl-L-methionine + NADPH + Phenolic phthiodiolone => S-Adenosyl-L-homocysteine + NADP+ + Phenolphtiocerol  (cytosol)
   Genes: YP_001084710.1

30. Cytosine 5 methyltransferase, EC 2.1.1.37
   S-Adenosyl-L-methionine + Cytosine <=> 5-Methylcytosine + S-Adenosyl-L-homocysteine + H+  (cytosol)
   Genes: YP_001084179.1

31. 5-methyltetrahydropteroyltriglutamate methyltransferase
   S-Adenosyl-L-homocysteine + H+ + 5 Methyltetrahydropteroyltri L glutamate C25H36N8O12 <=> S-Adenosyl-L-methionine + Tetrahydropteroyltri L glutamate C24H34N8O12  (cytosol)

32. S-adenosylmethione:2-demthylmenaquinone methyltransferase (menaquinone 8)
   2-Demethylmenaquinone 8 + S-Adenosyl-L-methionine + H+ => S-Adenosyl-L-homocysteine + Menaquinol 8  (cytosol)
   Genes: YP_001083412.1

33. Cytochrome oxidase bd (menaquinol-8: 2 protons) (periplasm)
   2 H+ [cytosol] + Menaquinol 8 [cytosol] + 0.5 O2 [cytosol] => H2O [cytosol] + 2 H+ [periplasm] + Menaquinone 8 [cytosol]
   Genes: YP_001085396.1

34. Dihydroorotic acid (menaquinone-8)
   (S)-Dihydroorotate + Menaquinone 8 => Menaquinol 8 + Orotate  (cytosol)
   Genes: YP_001085278.1

35. Fumarate reductase
   Fumarate + Menaquinol 8 => Menaquinone 8 + Succinate  (cytosol)
   Genes: YP_001085726.1 and YP_001085727.1 and YP_001085728.1 and YP_001085729.1

36. Glycerol-3-phosphate dehydrogenase (menaquinone-8)
   Glycerol 3-phosphate + Menaquinone 8 => Dihydroxyacetone phosphate + Menaquinol 8  (cytosol)
   Genes: YP_001085687.2

37. Alkaline phosphatase, EC 3.1.3.1, 3.1.3.2
   Dihydroxyacetone phosphate + H2O => Dihydroxyacetone + Phosphate  (cytosol)
   Genes: YP_001083105.1 or YP_001084687.1

38. Nitrate reductase (Menaquinol-8)
   2 H+ [cytosol] + Menaquinol 8 [cytosol] + Nitrate [cytosol] => H2O [cytosol] + 2 H+ [extracellular space] + Menaquinone 8 [cytosol] + Nitrite [cytosol]
   Genes: YP_001085031.1

39. NADH dehydrogenase (menaquinone-8 & 0 protons)
   H+ + Menaquinone 8 + NADH => Menaquinol 8 + NAD+  (cytosol)
   Genes: YP_001083879.1 or YP_001086035.1 or YP_001086249.1 or (YP_001083794.1 and YP_001083795.1 and YP_001083796.2 and YP_001083797.1 and YP_001083798.1 and YP_001083799.1 and YP_001083800.1 and YP_001083801.1 and YP_001083802.1 and YP_001083803.1 and YP_001083804.1 and YP_001083805.1 and YP_001083806.1 and YP_001084855.1) or (YP_001083794.1 and YP_001083795.1 and YP_001083796.2 and YP_001083797.1 and YP_001083798.1 and YP_001083799.1 and YP_001083800.1 and YP_001083801.1 and YP_001083802.1 and YP_001083803.1 and YP_001083804.1 and YP_001083805.1 and YP_001083806.1 and YP_001085500.1)

40. Quinol monooxygenase (menaquinol 8)
   Menaquinol 8 + 2 O2 => 2 H+ + Menaquinone 8 + 2 Superoxide anion  (cytosol)
   Genes: YP_001086148.1

41. NADPH Quinone Reductase (Menaquinone-8)
   H+ + Menaquinone 8 + NADPH => Menaquinol 8 + NADP+  (cytosol)
   Genes: YP_001086035.1 or YP_001086147.1

42. Biomass reaction
   0.000223 10-Formyltetrahydrofolate [cytosol] + 0.513689 L-Alanine [cytosol] + 0.000223 S-Adenosyl-L-methionine [cytosol] + 0.295792 L-Arginine [cytosol] + 0.241055 L-Asparagine [cytosol] + 0.241055 L-Aspartate [cytosol] + 54.1248 ATP [cytosol] + 0.005205 Calcium [cytosol] + 0.005205 Chloride [cytosol] + 0.000576 CoA [cytosol] + 0.0001 Co2+ [cytosol] + 0.133508 CTP [cytosol] + 0.000709 Copper [cytosol] + 0.09158 L-Cysteine [cytosol] + 0.026166 DATP [cytosol] + 0.027017 DCTP [cytosol] + 0.027017 DGTP [cytosol] + 0.026166 DTTP [cytosol] + 0.000223 FAD [cytosol] + 0.006715 Fe2+ [cytosol] + 0.007808 Iron (Fe3+) [cytosol] + 0.26316 L-Glutamine [cytosol] + 0.26316 L-Glutamate [cytosol] + 0.612638 Glycine [cytosol] + 0.215096 GTP [cytosol] + 48.6015 H2O [cytosol] + 0.094738 L-Histidine [cytosol] + 0.290529 L-Isoleucine [cytosol] + 0.195193 Potassium [cytosol] + 0.019456 KDO(2)-lipid IV(A) [periplasm] + 0.450531 L-Leucine [cytosol] + 0.343161 L-Lysine [cytosol] + 0.153686 L-Methionine [cytosol] + 0.008675 Magnesium [cytosol] + 0.000223 5,10-Methylenetetrahydrofolate [cytosol] + 0.000691 Manganese [cytosol] + 0.0001 Menaquinol 8 [cytosol] + 0.013894 Two disacharide linked murein units, pentapeptide crosslinked tetrapeptide (A2pm->D-ala) (middle of chain) [periplasm] + 0.001831 NAD+ [cytosol] + 0.000447 NADP+ [cytosol] + 0.017868 Phosphatidylethanolamine (dihexadecanoyl, n-C16:0) [cytosol] + 0.045946 Phosphatidylethanolamine (dihexadecanoyl, n-C16:0) [periplasm] + 0.054154 Phosphatidylethanolamine (dihexadec-9enoyl, n-C16:1) [cytosol] + 0.02106 Phosphatidylethanolamine (dihexadec-9enoyl, n-C16:1) [periplasm] + 0.185265 L-Phenylalanine [cytosol] + 0.000223 Protoheme C34H30FeN4O4 [cytosol] + 0.221055 L-Proline [cytosol] + 0.000223 Pyridoxal 5'-phosphate [cytosol] + 0.000223 Riboflavin [cytosol] + 0.215792 L-Serine [cytosol] + 0.000223 Siroheme C42H36FeN4O16 [cytosol] + 0.004338 Sulfate [cytosol] + 0.000223 5,6,7,8-Tetrahydrofolate [cytosol] + 0.000223 Thiamine diphosphate [cytosol] + 0.253687 L-Threonine [cytosol] + 0.056843 L-Tryptophan [cytosol] + 0.137896 L-Tyrosine [cytosol] + 0.144104 UTP [cytosol] + 0.423162 L-Valine [cytosol] + 0.000341 Zinc [cytosol] => 53.95 ADP [cytosol] + 53.95 H+ [cytosol] + 53.9457 Phosphate [cytosol] + 0.773903 Diphosphate [cytosol]

43. Superoxide dismutase, EC 1.15.1.1
   2 H+ + 2 Superoxide anion => Hydrogen peroxide + O2  (cytosol)
   Genes: YP_001085367.1

44. Nitrite transport, extracellular
   Nitrite [cytosol] <=> Nitrite [extracellular space]
   Genes: YP_001084820.1 or YP_001084839.1 or YP_001084866.1 or YP_001085350.1 or YP_001085494.1

45. Nitrite transport via diffusion (extracellular to periplasm)
   Nitrite [extracellular space] <=> Nitrite [periplasm]
   Genes: YP_001083918.1 or YP_001084067.1

46. Nitrite transport in via proton symport, reversible (periplasm)
   H+ [periplasm] + Nitrite [periplasm] => H+ [cytosol] + Nitrite [cytosol]
   Genes: YP_001086417.1

47. Propanoyl-CoA: succinate CoA-transferase, EC 2.8.3.1
   Propanoyl-CoA + Succinate => Propionate (n-C3:0) + Succinyl-CoA  (cytosol)
   Genes: YP_001086223.1

48. APAT_1
   ATP + Propionate (n-C3:0) + 2 H+ <=> Propionyladenylate + Diphosphate  (cytosol)
   Genes: YP_001083193.1 or YP_001085177.1 or YP_001086300.1

49. PACPT_1
   CoA + Propionyladenylate <=> AMP + Propanoyl-CoA + 2 H+  (cytosol)
   Genes: YP_001083193.1 or YP_001085177.1 or YP_001086300.1

50. PPNDH2
   FAD + Propanoyl-CoA <=> FADH2 + Propenoyl-CoA + 2 H+  (cytosol)
   Genes: YP_001085261.1

51. Benzoylsuccinyl-CoA thiolase
   CoA + 4 H+ + O-Succinylbenzoyl-CoA <=> Benzoyl-CoA + Succinyl-CoA  (cytosol)

52. Succinyl:benzoate CoA transferase
   Benzoate + 4 H+ + Succinyl-CoA <=> Benzoyl-CoA + Succinate  (cytosol)

53. Succinate dehydrogenase (irreversible)
   Ubiquinone-8 + Succinate => Fumarate + Ubiquinol-8  (cytosol)
   Genes: YP_001084747.1

54. L-aspartate oxidase, EC 1.5.99
   L-Aspartate + Fumarate => Iminoaspartate + Succinate  (cytosol)
   Genes: YP_001085545.1

55. Fumarate reductase, EC 1.3.99.1
   2-Demethylmenaquinol 8 + Fumarate => 2-Demethylmenaquinone 8 + Succinate  (cytosol)
   Genes: YP_001085726.1 and YP_001085727.1 and YP_001085728.1 and YP_001085729.1

56. S-adenosylmethione:2-demethylmenaquinone methyltransferase
   2-Demethylmenaquinone 8 + S-Adenosyl-L-methionine => S-Adenosyl-L-homocysteine + H+ + Menaquinone 8  (cytosol)
   Genes: YP_001084710.1

57. NADH dehydrogenase (demethylmenaquinone-8 & 0 protons)
   2-Demethylmenaquinone 8 + H+ + NADH => 2-Demethylmenaquinol 8 + NAD+  (cytosol)
   Genes: YP_001083879.1 or YP_001086249.1 or (YP_001083794.1 and YP_001083795.1 and YP_001083796.2 and YP_001083797.1 and YP_001083798.1 and YP_001083799.1 and YP_001083800.1 and YP_001083801.1 and YP_001083802.1 and YP_001083803.1 and YP_001083804.1 and YP_001083805.1 and YP_001083806.1 and YP_001084855.1) or (YP_001083794.1 and YP_001083795.1 and YP_001083796.2 and YP_001083797.1 and YP_001083798.1 and YP_001083799.1 and YP_001083800.1 and YP_001083801.1 and YP_001083802.1 and YP_001083803.1 and YP_001083804.1 and YP_001083805.1 and YP_001083806.1 and YP_001085500.1)

58. NADPH Quinone Reductase (2-Demethylmenaquinone-8)
   2-Demethylmenaquinone 8 + H+ + NADPH => 2-Demethylmenaquinol 8 + NADP+  (cytosol)
   Genes: YP_001086147.1

59. Succinate dehydrogenase, EC 1.3.5.1
   FADH2 + Fumarate + 2 H+ => FAD + Succinate  (cytosol)
   Genes: YP_001085726.1 and YP_001085727.1 and YP_001085728.1 and YP_001085729.1

60. 3 oxoacid CoA transferase  Succinyl CoA dehydrocarnitine
   3 dehydrocarnitine + Succinyl-CoA + 3 H+ => 3 dehydrocarnitine coenzyme A + Succinate  (cytosol)

61. Glycine betaine CoA C acetyltransferase
   CoA + 3 dehydrocarnitine coenzyme A <=> Acetyl-CoA + Glycine betaine coenzyme A  (cytosol)

62. AADa
   Acetyl-adenylate + CoA <=> Acetyl-CoA + AMP + 2 H+  (cytosol)
   Genes: YP_001083193.1 or YP_001085177.1 or YP_001086300.1

63. Acetyl-CoA:oxalate CoA-transferase
   Acetyl-CoA + Oxalate <=> Acetate + Oxalyl-CoA  (cytosol)
   Genes: YP_001083765.1

64. AADb
   Acetate + ATP + 2 H+ <=> Acetyl-adenylate + Diphosphate  (cytosol)
   Genes: YP_001083193.1 or YP_001085177.1 or YP_001086300.1

65. HCYSS2
   Acetate + 2 H+ + L-Homocysteine + Sulfite + Oxidized thioredoxin => O Acetyl L homoserine + Reduced thioredoxin + Thiosulfate  (cytosol)
   Genes: YP_001086215.1

66. O-aceytlhomoserine thiol lyase
   O Acetyl L homoserine + Hydrogen sulfide => Acetate + L-Homocysteine  (cytosol)
   Genes: YP_001086215.1

67. MS_1
   L-Homocysteine + 5 Methyltetrahydropteroyltri L glutamate C25H36N8O12 <=> Tetrahydropteroyltri L glutamate C24H34N8O12 + L-Methionine  (cytosol)
   Genes: YP_001085332.2

68. Aminopeptidase
   H2O + H+ + Met L ala L C8H16N2O3S <=> L-Alanine + L-Methionine  (cytosol)
   Genes: YP_001084073.1

69. Alanine transaminase
   L-Alanine + Pyridoxal 5'-phosphate => Pyridoxamine 5'-phosphate + Pyruvate  (cytosol)

70. Acetolactate synthase (step 2)
   2-(alpha-Hydroxyethyl)thiamine diphosphate + Pyruvate => (S)-2-Acetolactate + Thiamine diphosphate + H+  (cytosol)
   Genes: YP_001083598.1 or YP_001083599.1 or YP_001083992.1 or YP_001085470.1 or YP_001086319.1 or (YP_001084728.1 and YP_001084729.1)

71. 2-alpha-Hydroxyethylthiamine diphosphate lipoamide
   Hydroxy ethyl Thiamin diphosphate + Lipoamide <=> S-Acetyldihydrolipoamide + Thiamine diphosphate + 2 H+  (cytosol)
   Genes: YP_001084728.1 or YP_001084729.1 or YP_001086319.1

72. PDC
   2-(alpha-Hydroxyethyl)thiamine diphosphate <=> Acetaldehyde + Thiamine diphosphate + H+  (cytosol)
   Genes: YP_001085470.1

73. Acetaldehyde reversible transport
   Acetaldehyde [extracellular space] <=> Acetaldehyde [cytosol]
   Genes: none (spontaneous)

74. L-allo-Threonine Aldolase
   L-Allo-threonine <=> Acetaldehyde + Glycine  (cytosol)
   Genes: YP_001085332.2

75. Aminoacetaldehyde oxidation
   Aminoacetaldehyde + H2O + NAD+ <=> Glycine + 2 H+ + NADH  (cytosol)

76. Aminopeptidase
   Gly asn L + H2O <=> L-Asparagine + Glycine  (cytosol)
   Genes: YP_001084073.1

77. Aminopeptidase
   Gly asp L C6H9N2O5 + H2O <=> L-Aspartate + Glycine + H+  (cytosol)
   Genes: YP_001084073.1

78. Aminopeptidase
   Ala L asp L + H2O <=> L-Alanine + L-Aspartate  (cytosol)
   Genes: YP_001084073.1

79. Aminopeptidase
   Ala L glu L + H2O <=> L-Alanine + L-Glutamate  (cytosol)
   Genes: YP_001084073.1

80. Cysteine desulfurase
   L-Cysteine <=> L-Alanine + Sulfur  (cytosol)
   Genes: YP_001084662.1

81. Biotin synthase, EC 2.8.1.6
   Dethiobiotin + 2 Sulfur <=> Biotin + Hydrogen sulfide + H+  (cytosol)
   Genes: YP_001084540.1

82. Release of biotin across the basolatral membrane
   Biotin [cytosol] <=> Biotin [extracellular space]

83. Hydrogen sulfide oxidation
   Hydrogen sulfide + 2 O2 => H+ + Sulfate  (cytosol)
   Genes: none (spontaneous)

84. H2s transport (diffusion)
   Hydrogen sulfide [cytosol] <=> Hydrogen sulfide [extracellular space]
   Genes: none (spontaneous)

85. Sulfur diffusion
   Sulfur [extracellular space] <=> Sulfur [cytosol]
   Genes: none (spontaneous)

86. 3-sulfino-alanine transaminase (irreversible), EC 2.6.1.1
   3-Sulfino-L-alanine + 2-Oxoglutarate <=> 3-Sulfinopyruvate + L-Glutamate  (cytosol)

87. Aminopeptidase
   Gly glu L + H2O <=> L-Glutamate + Glycine  (cytosol)
   Genes: YP_001084073.1

88. DABA aminotransferase
   L-2,4-Diaminobutanoate + 2-Oxoglutarate <=> L-Aspartate 4-semialdehyde + L-Glutamate  (cytosol)

89. Dihydrodipicolinate synthase
   L-Aspartate 4-semialdehyde + Pyruvate => 2,3-Dihydrodipicolinate + 2 H2O + H+  (cytosol)
   Genes: YP_001083282.1 or YP_001083950.1 or YP_001084352.1 or YP_001086414.1

90. Branched-chain-amino-acid transaminase
   (S)-3-Methyl-2-oxopentanoate + L-Glutamate <=> 2-Oxoglutarate + L-Isoleucine  (cytosol)
   Genes: YP_001085912.2

91. Oxoglutarate dehydrogenase (lipoamide), EC 1.2.4.2
   2-Oxoglutarate + 2 H+ + Lipoamide => CO2 + S Succinyldihydrolipoamide C12H20NO4S2  (cytosol)
   Genes: YP_001085730.1

92. ASPA2
   3-Sulfino-L-alanine + 2-Oxoglutarate => 3-Sulfinopyruvate + L-Glutamate  (cytosol)
   Genes: YP_001085528.1

93. R00457
   2-Oxoglutarate + L-Lysine <=> L 2 Aminoadipate 6 semialdehyde + L-Glutamate  (cytosol)

94. Pyridoxal 5-phosphate synthase, EC 4.3.3.6
   Glyceraldehyde 3-phosphate + L-Glutamine + D-Ribulose 5-phosphate <=> L-Glutamate + 3 H2O + H+ + Phosphate + Pyridoxal 5'-phosphate  (cytosol)

95. glutamate putrescine ligase, EC 6.3.1.11
   ATP + L-Glutamate + Putrescine => ADP + 1,3-Diaminopropane; + Gamma-glutamyl-putresci_c  (cytosol)
   Genes: YP_001085165.1

96. L erythro 4 Hydroxyglutamate2 oxoglutarate aminotransferase, EC 2.6.1.23
   2-Oxoglutarate + L erythro 4 Hydroxyglutamate => 4 Hydroxy 2 oxoglutarate + L-Glutamate  (cytosol)
   Genes: YP_001085528.1

97. Glutamate synthase (ferredoxin)
   2-Oxoglutarate + 2 Reduced ferredoxin + L-Glutamine + 4 H+ => 2 Oxidized ferredoxin + 2 L-Glutamate  (cytosol)
   Genes: YP_001085075.1

98. MNXR26399
   Carbon monoxide + 2 Oxidized ferredoxin + H2O <=> CO2 + 2 Reduced ferredoxin + 4 H+  (cytosol)

99. NAR_syn_2
   Reduced ferredoxin + 2 H+ + Nitrate => Oxidized ferredoxin + H2O + Nitrite  (cytosol)
   Genes: YP_001085029.1

100. VOR2bE
   3-Methyl-2-oxobutanoate + CoA + Oxidized ferredoxin => CO2 + Reduced ferredoxin + H+ + Isobutyryl-CoA  (cytosol)

101. Acyl CoA dehydrogenase  isobutyryl CoA, EC 1.3.99.2
   2 Isobutyryl-CoA + O2 => 2 2-Methylprop-2-enoyl-CoA + 2 H2O  (cytosol)
   Genes: YP_001083454.1 or YP_001084518.1 or YP_001086010.1

102. R02661
   FAD + Isobutyryl-CoA <=> 2-Methylprop-2-enoyl-CoA + FADH2 + 2 H+  (cytosol)
   Genes: YP_001084671.1 or YP_001086015.1

103. Staphyloferrin B Synthase
   2-Oxoglutarate + ATP + H2O + L-2,3-diaminopropionyl-citryl-diaminoethane + H+ => AMP + Diphosphate + Staphyloferrin B  (cytosol)
   Genes: YP_001084681.1

104. STFRNBt
   Staphyloferrin B [cytosol] => Staphyloferrin B [extracellular space]

105. Glycine-cleavage complex
   GcvH N6-(lipoyl)lysine + Glycine => CO2 + S-Aminomethyldihydrolipoylprotein (gcvH)  (cytosol)
   Genes: YP_001084561.1

106. Glycine cleavage complex
   S-Aminomethyldihydrolipoylprotein (gcvH) + 5,6,7,8-Tetrahydrofolate + H+ => Dihydrolipolprotein (gcvH) + 5,10-Methylenetetrahydrofolate + Ammonium  (cytosol)
   Genes: YP_001084561.1

107. Glycine-cleavage complex
   Dihydrolipolprotein (gcvH) + NAD+ <=> GcvH N6-(lipoyl)lysine + H+ + NADH  (cytosol)
   Genes: YP_001084561.1

108. L-aspartate uptake via facillitated diffusion
   L-Aspartate [periplasm] <=> L-Aspartate [cytosol]

109. L-Aspartate 2-oxoglutarate aminotransferase
   L-Arogenate + Oxaloacetate <=> L-Aspartate + Prephenate  (cytosol)

110. 2 keto 4 methylthiobutyrate transamination
   2-keto-4-methylthiobutyrate + L-Aspartate => L-Methionine + Oxaloacetate  (cytosol)

111. Methionine racemase
   L-Methionine <=> D-Methionine  (cytosol)
   Genes: YP_001084387.1

112. D Amino acid dehydrogenase  D met
   FAD + H2O + D-Methionine => 2-keto-4-methylthiobutyrate + FADH2 + Ammonium + 2 H+  (cytosol)
   Genes: YP_001084107.1

113. Methionine oxidation (spontaneous)
   Hydrogen peroxide + L-Methionine => H2O + L-Methionine Sulfoxide  (cytosol)
   Genes: none (spontaneous)

114. Methionine oxidation 2 (spontaneous)
   Hydrogen peroxide + L-Methionine => H2O + L-methionine-R-sulfoxide  (cytosol)
   Genes: none (spontaneous)

115. L-methionine-R-sulfoxide reductase, EC 1.8.4.14
   L-methionine-R-sulfoxide + Reduced thioredoxin => H2O + L-Methionine + Oxidized thioredoxin  (cytosol)
   Genes: YP_001083512.1 or YP_001083657.1 or YP_001084499.1 or YP_001085956.1 or (YP_001083512.1 and YP_001083657.1) or (YP_001083512.1 and YP_001085956.1) or (YP_001083657.1 and YP_001084499.1) or (YP_001084499.1 and YP_001085955.1)

116. L-methionine tranport out via proton antiport (periplasm)
   H+ [periplasm] + L-Methionine [cytosol] => H+ [cytosol] + L-Methionine [periplasm]
   Genes: YP_001085095.1

117. L-methionine transport via ABC system (periplasm)
   ATP [cytosol] + H2O [cytosol] + L-Methionine [periplasm] => ADP [cytosol] + H+ [cytosol] + L-Methionine [cytosol] + Phosphate [cytosol]
   Genes: YP_001084513.1 or YP_001085221.1

118. Thioredoxin reductase (NADPH), EC 1.6.4.5, 1.8.1.9
   H+ + NADPH + Oxidized thioredoxin => NADP+ + Reduced thioredoxin  (cytosol)
   Genes: YP_001083657.1 or YP_001083909.1 or YP_001085955.1 or YP_001085956.1

119. Phosphoadenylyl selenate reductase  thioredoxin
   3'-Phosphoadenylylselenate + Reduced thioredoxin => 2 H+ + Adenosine 3',5'-bisphosphate + Selenite + Oxidized thioredoxin  (cytosol)
   Genes: YP_001083657.1 or YP_001085956.1

120. 3',5'-bisphosphate nucleotidase, EC 3.1.3.7, 3.1.3.97
   H2O + Adenosine 3',5'-bisphosphate => AMP + Phosphate  (cytosol)
   Genes: YP_001084644.1 or YP_001084796.1

121. Selenite transport via diffusion, cytosol
   Selenite [extracellular space] <=> Selenite [cytosol]

122. Cysteine synthase  Thiosulfate, EC 2.5.1.47, 2.5.1.49, 4.2.99.8
   O-Acetyl-L-serine + Reduced thioredoxin + Thiosulfate => Acetate + L-Cysteine + 2 H+ + Sulfite + Oxidized thioredoxin  (cytosol)
   Genes: YP_001083260.1 or YP_001083630.1 or YP_001086215.1

123. L-cysteine export via ABC system (cytoplasm to periplasm), EC 3.6.3.21
   ATP [cytosol] + L-Cysteine [cytosol] + H2O [cytosol] => ADP [cytosol] + L-Cysteine [periplasm] + H+ [cytosol] + Phosphate [cytosol]
   Genes: YP_001084272.1 or YP_001085397.1

124. L-cysteine transport via diffusion (extracellular to periplasm)
   L-Cysteine [extracellular space] <=> L-Cysteine [periplasm]

125. L-cysteine export via facilitated transport
   L-Cysteine [cytosol] => L-Cysteine [periplasm]
   Genes: YP_001084741.1 or YP_001085633.1 or YP_001086261.1

126. Cysteine racemase
   L-Cysteine <=> D-Cysteine  (cytosol)
   Genes: YP_001084387.1

127. Thiazole phosphate synthesis
   ATP + L-Cysteine + 1-deoxy-D-xylulose 5-phosphate + L-Tyrosine => 4-Hydroxy-benzyl alcohol + 4-Methyl-5-(2-phosphoethyl)-thiazole + L-Alanine + AMP + CO2 + H2O + H+ + Diphosphate  (cytosol)
   Genes: YP_001084662.1 or YP_001085175.1 or (YP_001084662.1 and YP_001085175.1) or (YP_001085289.1 and YP_001085290.1) or (YP_001084662.1 and YP_001085289.1 and YP_001085290.1)

128. 4 hydroxy benzyl alcohol dehydrogenase
   4-Hydroxy-benzyl alcohol + NAD+ <=> 4-Hydroxybenzaldehyde + H+ + NADH  (cytosol)

129. 3-Mercaptopyruvate:Cyanide Sulfurtransferase
   Mercaptopyruvate + Sulfite + H+ => Pyruvate + Thiosulfate  (cytosol)

130. D Lysinepyruvate aminotransferase
   D-Lysine + Pyruvate <=> 6-Amino-2-oxohexanoate + D-Alanine  (cytosol)

131. D-Amino acid dehydrogenase, EC 1.4.99.1
   D-Alanine + FAD + H2O => FADH2 + Ammonium + Pyruvate + 2 H+  (cytosol)
   Genes: YP_001083186.1 or YP_001084107.1 or YP_001085013.1

132. Galactose transport via PTS
   D-Galactose [extracellular space] + Phosphoenolpyruvate [cytosol] + 2 H+ [cytosol] <=> D-Galactose 6-phosphate [cytosol] + Pyruvate [cytosol]
   Genes: YP_001083470.1 and YP_001083642.1

133. Adenosine 5'-phosphosulfate reductase;, EC 1.8.4.10
   Adenosine 5'-phosphosulfate + Reduced thioredoxin => AMP + 2 H+ + Sulfite + Oxidized thioredoxin  (cytosol)
   Genes: YP_001083657.1 or YP_001085956.1

134. Hydrogen peroxide reductase (thioredoxin), EC 1.11.1.15, 1.11.1.16
   Hydrogen peroxide + Reduced thioredoxin => 2 H2O + Oxidized thioredoxin  (cytosol)
   Genes: YP_001083657.1 or YP_001084232.1 or YP_001085564.1 or YP_001085955.1 or (YP_001083657.1 and YP_001084232.1) or (YP_001083657.1 and YP_001085564.1) or (YP_001085564.1 and YP_001085956.1)

135. Acetyl-CoA:hexanoate-CoA transferase, EC 2.8.3.8
   Acetyl-CoA + Hexanoate (n-C6:0) => Acetate + Hexanoyl-CoA (n-C6:0CoA)  (cytosol)
   Genes: YP_001084875.1

136. Acyl-CoA dehydrogenase (hexanoyl-CoA), EC 1.3.1.44
   H+ + Trans-Hex-2-enoyl-CoA + NADH <=> Hexanoyl-CoA (n-C6:0CoA) + NAD+  (cytosol)
   Genes: YP_001086010.1

137. Fatty-acid-CoA thioesterase (hexanoate)
   H2O + Hexanoyl-CoA (n-C6:0CoA) => CoA + H+ + Hexanoate (n-C6:0)  (cytosol)
   Genes: YP_001086089.1

138. B-ketoacyl synthetase (octadecanoate), EC 2.3.1.41
   Acetyl-CoA + 23 H+ + 8 Malonyl CoA + 16 NADPH => 8 CO2 + 9 CoA + 7 H2O + 16 NADP+ + Octadecanoate (n-C18:0)  (cytosol)
   Genes: YP_001083577.1 and YP_001084849.1

139. 2-acyl-glycerophospho-ethanolamine acyltransferase (n-C18:0), EC 2.3.1.40
   2-Acyl-sn-glycero-3-phosphoethanolamine (n-C18:0) + ATP + Octadecanoate (n-C18:0) => AMP + Phosphatidylethanolamine (dioctadecanoyl, n-C18:0) + Diphosphate  (cytosol)

140. Phosphatidylethanolamine transport via ABC system (n-C18:0, periplasm)
   ATP [cytosol] + H2O [cytosol] + Phosphatidylethanolamine (dioctadecanoyl, n-C18:0) [cytosol] => ADP [cytosol] + H+ [cytosol] + Phosphatidylethanolamine (dioctadecanoyl, n-C18:0) [periplasm] + Phosphate [cytosol]
   Genes: YP_001084564.1 or YP_001084584.1

141. Phospholipase A1 (phosphatidylethanolamine, n-C18:0) (periplasm), EC 3.1.1.32
   H2O + Phosphatidylethanolamine (dioctadecanoyl, n-C18:0) => 2-Acyl-sn-glycero-3-phosphoethanolamine (n-C18:0) + H+ + Octadecanoate (n-C18:0)  (periplasm)

142. 2-Acyl-sn-glycero-3-phosphoethanolamine (n-C18:0) transporter via facilitated diffusion (periplasm)
   2-Acyl-sn-glycero-3-phosphoethanolamine (n-C18:0) [periplasm] => 2-Acyl-sn-glycero-3-phosphoethanolamine (n-C18:0) [cytosol]
   Genes: YP_001085162.1

143. Fatty-acid-CoA ligase (octadecanoate transport via vectoral Co-A coupling)
   ATP [cytosol] + CoA [cytosol] + H+ [periplasm] + Octadecanoate (n-C18:0) [periplasm] => AMP [cytosol] + H+ [cytosol] + Diphosphate [cytosol] + Stearoyl-CoA (n-C18:0CoA) [cytosol]
   Genes: YP_001084408.1

144. Acyl-CoA dehydrogenase (octadecanoyl-CoA)
   FAD + Stearoyl-CoA (n-C18:0CoA) <=> FADH2 + Trans-Octadec-2-enoyl-CoA + 2 H+  (cytosol)
   Genes: YP_001084846.1 or YP_001085894.1 or YP_001086010.1

145. 3-cis-2-trans-enoyl-CoA isomerase, EC 5.3.3.8
   Octadecenoyl-CoA (n-C18:1CoA) <=> Trans-Octadec-2-enoyl-CoA  (cytosol)

146. Octadecanoate transport via proton symport
   H+ [periplasm] + Octadecanoate (n-C18:0) [periplasm] => H+ [cytosol] + Octadecanoate (n-C18:0) [cytosol]
   Genes: YP_001083673.1

147. 2-acyl-glycerophospho-glycerol acyltransferase (n-C18:0)
   2-Acyl-sn-glycero-3-phosphoglycerol (n-C18:0) + ATP + Octadecanoate (n-C18:0) => AMP + Phosphatidylglycerol (dioctadecanoyl, n-C18:0) + Diphosphate  (cytosol)

148. Phosphatidylglycerol transport via ABC system (n-C18:0, periplasm)
   ATP [cytosol] + H2O [cytosol] + Phosphatidylglycerol (dioctadecanoyl, n-C18:0) [cytosol] => ADP [cytosol] + H+ [cytosol] + Phosphatidylglycerol (dioctadecanoyl, n-C18:0) [periplasm] + Phosphate [cytosol]
   Genes: YP_001084564.1 or YP_001084584.1